Pathway figure: Foods that we consume are metabolized by the intestinal microbiota
Paper: Dietary Components, Microbial Metabolites and Human Health: Reading between the Lines. Yao Guo, et al. Foods. 2020 Aug;9(8):1045. PMC7466307, F1
Candidate Mus musculus genes, from OCR of the figure and alias matching: fa, cla, Sha

Caption: Foods that we consume are metabolized by the intestinal microbiota. Thousands of microbiotas in the gut participate in metabolism, breaking down the dietary substrates. (a) The metabolism of some important carbohydrates. Monosaccharide fructose can be directly absorbed in the intestinal tract. If it is ingested in the form of sucrose, it is hydrolyzed into glucose and fructose under the action of sucrase and then absorbed. Xylooligosaccharides are degraded into short chain fatty acids (SCFAs) as substrate of beneficial bacteria in the intestinal tract. Fructooligosaccharides (including inulin) are metabolized in the cecum by the intestinal microbiota to hydrogen, short-chain carboxylic acid, carbon dioxide, L-lactic acid, and other metabolites. Starch is hydrolyzed to glucose by amylase and then absorbed. Resistant starch is not digestible and is used by microorganisms in the colon. Cellulose cannot be digested. (b) In kynurenine pathway, tryptophan turns to kynurenine. Kynurenine will be catabolized to kynurenic acid by kynurenine amino-transferases, and to 3-hydroxykynurenine by kynurenine monooxygenase. 3-hydroxykynurenine will be catabolized to 3-hydroxyanthranilic acid, picolinic acid and quinolinic acid through a series of metabolic processes. In addition, tryptophan will be catabolized to serotonin, indole, and the other metabolites. At present, the known pathway that is mediated by gut microbiota is that phenylalanine converts into phenylpyruvic acid and phenylacetic acid, while tyrosine metabolites to 4-hydroxyphenylpyruvic acid and 4-hydroxyphenylacetic acid and finally p-cresol []. (c) Lipids are classified into cholesterol, linoleic acid and choline. Cholesterol is metabolized to bile acids by gut microbiota and linoleic acid is converted into conjugated linoleic acid (CLA). Choline becomes trimethylamine (TMA) firstly and trimethylamine-N-oxide (TMAO) in the further step.
